Organism: Homo sapiens

Regulation collected from pathway and interaction resources:
- [this gene product] ([this gene product]) acts on [this gene product] [CellChatDB; PMID 32694982, 35253643]
- PCDHA10 (Protocadherin alpha-10) activates [this gene product] [SIGNOR; PMID 16697637]
- PCDHA2 (Protocadherin alpha-2) activates [this gene product] [SIGNOR; PMID 16697637]
- AR (Androgen receptor) regulates transcription of [this gene product] [HTRIdb; PMID 20610535]

Intercellular roles and location: adhesion, cell adhesion, cell surface, cell surface ligand, extracellular, intracellular, plasma membrane, plasma membrane transmembrane, receptor, transmembrane

Target: PCDHGB5
Identifier: Q9Y5G0
Protein name: Protocadherin gamma-B5